Organism: Homo sapiens

Complexes listed under this subunit:
SCAP, [this subunit] [PDB; PDB:6m49, PDB:7etw]

Subunit: INSIG2